RNF26 (Homo sapiens): relations recorded in Comparative Toxicogenomics Database
Gene-to-gene relations here were derived automatically, often by joining two papers through a shared chemical. They need not mean that one gene acts on the other.

RNF26 has its expression controlled by INS [PMID 28628672]; TP53 [PMID 19946333].
RNF26 is affected by (-)-epigallocatechin 3-gallate [PMID 22079256]; 3-isobutyl-1-methyl-7H-xanthine [PMID 28628672]; CGP 52608 [PMID 28238834]; Delta(9)-tetrahydrocannabinol [PMID 29691375]; Enterolactone [PMID 19167446]; Resveratrol [PMID 19167446, 23557933]; acetylsalicylic acid [PMID 11906190]; acrylamide [PMID 32763439]; aristolochic acid A [PMID 33212167]; atrazine [PMID 22378314, 25929836]; benzo[a]pyrene [PMID 27901495]; benzo[a]pyrene diol epoxide I [PMID 20382639]; bisphenol A [PMID 28628672]; bisphenol F [PMID 28628672]; cisplatin [PMID 27594783]; copper(II) sulfate [PMID 19549813]; coumestrol [PMID 19167446]; cyclosporin A [PMID 25562108]; dexamethasone [PMID 28628672]; dicrotophos [PMID 28302478]; hydrogen peroxide [PMID 20044591]; indometacin [PMID 28628672]; leflunomide [PMID 28988120]; methyl methanesulfonate [PMID 23649840]; paracetamol [PMID 22230336].
RNF26 is affected by potassium chromate [PMID 22079256]; sulindac [PMID 11906190].
RNF26 is in a complex with RORA.